Reaction class: C1a-C1a:N1y+*-*+Z:*-*
KEGG reaction class RC02871 (atom-type changes at the reaction centre, the different atoms and the matched atoms)

Substrate-product pairs
  5-Methyltetrahydrofolate / Methyl-Co(III) corrinoid protein

Reactions
  5-Methyltetrahydrofolate + Co(I) corrinoid protein + H+ <=> Methyl-Co(III) corrinoid protein + Tetrahydrofolate (R02289)

Orthologs
  5-methyltetrahydrofolate corrinoid/iron sulfur protein methyltransferase [EC:2.1.1.258] (K15023)
  [methyl-Co(III) glycine betaine-specific corrinoid protein]---tetrahydrofolate methyltransferase [EC:2.1.1.378] (K25221)
  [methyl-Co(III) methoxylated-aromatic-compound-specific corrinoid protein]---tetrahydrofolate methyltransferase [EC:2.1.1.385] (K25915)
  [methyl-Co(III) quaternary-amine-specific corrinoid protein]---tetrahydrofolate methyltransferase [EC:2.1.1.389] (K26930)
